Reaction: polyneuridine aldehyde = Geissoschizine
Not balanced or not checked.
Compounds:
- polyneuridine aldehyde (MNXM1371564; chebi:16829), C21H22N2O3, charge 0, SMILES C/C=C1/CN2C3CC4=C(NC5=CC=CC=C54)[C@@H]2C[C@H]1[C@@]3(C=O)C(=O)OC
- Geissoschizine (MNXM733706; keggC:C02151), C21H24N2O3, charge 0, SMILES C/C=C1/CN2CCC3=C(NC4=CC=CC=C43)[C@@H]2C[C@@H]1C(C=O)C(=O)OC

The same reaction in each source database:
- ModelSEED: Geissoschizine = 2 H+ + Polyneuridine aldehyde

Names: R05829

Source identifiers: ModelSEED rxn04062
MetaNetX MNXR149367
